# demethylphylloquinol methyltransferase
EC 2.1.1.329
Class: Transferases > Transferring one-carbon groups > Methyltransferases
Systematic name: S-adenosyl-L-methionine:2-phytyl-1,4-naphthoquinol C-methyltransferase
Also called: menG (gene name); 2-phytyl-1,4-naphthoquinol methyltransferase

Reaction:
S-adenosyl-L-methionine + demethylphylloquinol = S-adenosyl-L-homocysteine + phylloquinol

Reactions in KEGG:
Demethylphylloquinol + S-Adenosyl-L-methionine <=> Phylloquinol + S-Adenosyl-L-homocysteine (R04994)

Substrates:
S-adenosyl-L-methionine; demethylphylloquinol

Products:
S-adenosyl-L-homocysteine; phylloquinol

Pathways:
Ubiquinone and other terpenoid-quinone biosynthesis (map00130)
Metabolic pathways (map01100)
Biosynthesis of secondary metabolites (map01110)

Comment:
The enzyme, found in plants and cyanobacteria, catalyses the final step in the biosynthesis of phylloquinone (vitamin K1), an electron carrier associated with photosystem I. The enzyme is specific for the quinol form of the substrate, and does not act on the quinone form [3].

Orthologs:
demethylphylloquinol methyltransferase (MENG, menG, K23095): Arabidopsis MENG

History:
EC 2.1.1.329 created 2016

References:
Sakuragi Y et al. Insertional inactivation of the menG gene, encoding 2-phytyl-1,4-naphthoquinone methyltransferase of Synechocystis sp. PCC 6803, results in the incorporation of  2-phytyl-1,4-naphthoquinone into the A(1) site and alteration of the equilibrium  constant between A(1) and F(X) in photosystem I. Biochemistry 41:394-405 (2002) PMID:11772039
Lohmann A et al. Deficiency in phylloquinone (vitamin K1) methylation affects prenyl quinone distribution, photosystem I abundance, and anthocyanin accumulation in the Arabidopsis AtmenG mutant. J Biol Chem 281:40461-72 (2006) PMID:17082184
Fatihi A et al. A Dedicated Type II NADPH Dehydrogenase Performs the Penultimate Step in the Biosynthesis of Vitamin K1 in Synechocystis and Arabidopsis. Plant Cell 27:1730-41 (2015) PMID:26023160
